col6a2 (ZFIN:ZDB-GENE-070501-7)
GO-CAM causal activity model. Organism: Danio rerio.

Annotated activities:
- col6a2 acts causally upstream of or within axonogenesis [mutant phenotype: PMID 26362255]
- col6a2 acts causally upstream of or within muscle organ development [mutant phenotype: PMID 26362255]
- col6a2 acts causally upstream of or within muscle cell development [mutant phenotype: PMID 26362255]